PhnF regulon
Desulfomicrobium baculatum DSM 4028, RegPrecise 3

Biological process: Phosphonate utilization
Regulator family: GntR/Others
Regulator locus tag: Dbac_0812
Regulog: PhnF - Desulfovibrionales
Regulator type: Transcription factor
Size: 15 genes in 3 operons
Method: comparative genomics reconstruction; positions are relative to the first gene's start codon

Regulated operons:
Operon phnF
  Site: ATTTGTATAGACATCT at -79 (score 5.2)
  phnF (Dbac_0812): Transcriptional regulator for phosphonate utilization, GntR family
Operon phnG-phnH-phnI-phnJ-phnK-phnL-phnM-phnN-Dbac_0821
  Site: AGATGTCTATACAAAT at -39 (score 5.2)
  phnG (Dbac_0813): Methylphosphonate degradation complex, carbon-phosphorus lyase subunit PhnG
  phnH (Dbac_0814): Methylphosphonate degradation complex, carbon-phosphorus lyase subunit PhnH
  phnI (Dbac_0815): Methylphosphonate degradation complex, carbon-phosphorus lyase subunit PhnI
  phnJ (Dbac_0816): Methylphosphonate degradation complex, carbon-phosphorus lyase subunit PhnJ
  phnK (Dbac_0817): Methylphosphonate degradation complex, carbon-phosphorus lyase subunit PhnK
  phnL (Dbac_0818): Methylphosphonate degradation complex, carbon-phosphorus lyase subunit PhnL
  phnM (Dbac_0819): Alpha-D-ribose-1-methylphosphonate-5-triphosphate hydrolase
  phnN (Dbac_0820): Ribose 1,5-bisphosphokinase activity (phosphoribosyl diphosphate forming)
  Dbac_0821: phosphonate metabolim protein, transferase hexapeptide repeat family
Operon phnC-phnD-phnE-phnM-rcsF
  Site: AGTTGTCTAGACCACT at -93 (score 5.7)
  phnC (Dbac_0829): Phosphonate ABC transporter ATP-binding protein (TC 3.A.1.9.1)
  phnD (Dbac_0828): Phosphonate ABC transporter phosphate-binding periplasmic component (TC 3.A.1.9.1)
  phnE (Dbac_0827): Phosphonate ABC transporter permease protein phnE (TC 3.A.1.9.1)
  phnM (Dbac_0826): Alpha-D-ribose-1-methylphosphonate-5-triphosphate hydrolase
  rcsF (Dbac_0825): Protein RcsF involved in phosphonates utilization
